Regulon: Cg0454 regulon
Organism: Corynebacterium aurimucosum ATCC 700975
Source: RegPrecise 3
Regulator type: Transcription factor
Regulation mode: repressor
Size: 2 genes in 1 operons
Method: comparative genomics reconstruction; positions are relative to the first gene's start codon
Biological process: Multidrug resistance
Regulator family: TetR
Regulator locus tag: cauri_0936
Regulog: Cg0454 - Corynebacteriaceae

Regulated operons:
- cg0454-cg0455. Sites: TTGCACTTGGTGCAA at -34 (score 5.4); TTGCACTGGGTGTAG at -17 (score 5.5); TTGCACTCCGTGCAA at 0 (score 5.3). Genes: cg0454 (cauri_0936): Predicted drug resistance transcriptional regulator, TetR family; cg0455 (cauri_0935): Predicted multidrug:H+ antiporter.
